Angptl6 (MGI:MGI:1917976)
Organism: Mus musculus
Type: Gene Ontology causal activity model

Other statements:
- Angptl6 (located in secretory granule) [PMID 12871997]